Transketolase- 2 (Transketolase-2, chloroplastic, TKL-2, UniProt F4IW47)

Organism: Arabidopsis thaliana
Cofactors: Mg2+, Thiamine pyrophosphate
EC: 2.2.1.1

Function
Catalyzes the reversible transfer of a two-carbon ketol group from fructose-6-phosphate or sedoheptulose-7-phosphate to glyceraldehyde-3-phosphate to yield xylulose-5-phosphate and erythrose-4-phosphate or ribose-5-phosphate, respectively (By similarity). Could act as a stress sensor involved in adaptation process.

Reactions catalysed
Fructose 6-phosphate + D-Glyceraldehyde 3-phosphate => D-Erythrose 4-phosphate + Xylulose 5-phosphate
D-Glyceraldehyde 3-phosphate + D-Sedoheptulose 7-phosphate => D-Ribose 5-phosphate + Xylulose 5-phosphate
D-sedoheptulose 7-phosphate + D-Glyceraldehyde 3-phosphate => D-Ribose 5-phosphate + Xylulose 5-phosphate